MIBiG BGC0000340: echoside A, echoside B, echoside C, echoside D and 1 more

Organism: Streptomyces sp. LZ35 (NCBI taxon 1245024)
Biosynthetic class: NRPS, Type I
Locus: KJ156360.1
Annotation: completeness unknown, quality questionable.

Compounds
echoside A: C25H24O9, 468.1420 Da; SMILES COC(=O)[C@H]1O[C@@H](OC2=C(C=C(O)C(=C2O)C2=CC=CC=C2)C2=CC=CC=C2)[C@H](O)[C@@H](O)[C@@H]1O; bioactivity: antibacterial, cytotoxic; database ids npatlas:NPA019077
echoside B: C25H24O9, 468.1420 Da; SMILES COC1=C(C=C(O[C@@H]2O[C@@H]([C@@H](O)[C@H](O)[C@H]2O)C(O)=O)C(=C1O)C1=CC=CC=C1)C1=CC=CC=C1; bioactivity: antibacterial, cytotoxic; database ids npatlas:NPA014615
echoside C: C24H22O9, 454.1264 Da; SMILES O[C@@H]1[C@@H](O)[C@H](OC2=C(C=C(O)C(=C2O)C2=CC=CC=C2)C2=CC=CC=C2)O[C@@H]([C@H]1O)C(O)=O; bioactivity: antibacterial, cytotoxic; database ids npatlas:NPA014934
echoside D: C25H21NO8S, 495.0988 Da; SMILES O[C@H]1[C@H](OC2=C(C3=C(SC=N3)C(=C2O)C2=CC=CC=C2)C2=CC=CC=C2)O[C@@H]([C@@H](O)[C@@H]1O)C(O)=O; bioactivity: antibacterial, cytotoxic; database ids npatlas:NPA016859
echoside E: C26H23NO9S, 525.1094 Da; SMILES CN1C(=O)SC2=C1C(C1=CC=CC=C1)=C(O[C@@H]1O[C@@H]([C@@H](O)[C@H](O)[C@H]1O)C(O)=O)C(O)=C2C1=CC=CC=C1; bioactivity: antibacterial, cytotoxic; database ids npatlas:NPA014882

Genes, in cluster order
echD (AHN91915.1; 258 aa, + strand): EchD. predicted role: biosynthetic, additional
AHN91916.1 (253 aa, - strand): ABC transporter. predicted role: transport
AHN91917.1 (312 aa, - strand): ABC transporter permease. predicted role: transport
AHN91918.1 (317 aa, - strand): ABC transporter substrate-binding protein. predicted role: biosynthetic, additional
AHN91919.1 (410 aa, + strand): malate dehydrogenase
AHN91920.1 (362 aa, + strand): alcohol dehydrogenase. predicted role: biosynthetic, additional; domain order PKS_ER
AHN91921.1 (258 aa, - strand): antibiotic biosynthesis monooxygenase
AHN91922.1 (364 aa, - strand): PadR family transcriptional regulator
AHN91923.1 (285 aa, - strand): hypothetical protein
echA (AHN91924.1; 967 aa, + strand): EchA. predicted role: biosynthetic; domain order AMP-binding - PCP - Thioesterase
echB (AHN91925.1; 307 aa, + strand): EchB. predicted role: biosynthetic, additional; domain order NAD_binding_4
echC (AHN91926.1; 136 aa, + strand): EchC
AHN91927.1 (206 aa, - strand): nitroreductase. predicted role: biosynthetic, additional; domains PF00881
AHN91928.1 (227 aa, + strand): TetR family transcriptional regulator. predicted role: regulatory
AHN91929.1 (271 aa, + strand): SARP family transcriptional regulator. predicted role: regulatory
AHN91930.1 (243 aa, + strand): short-chain dehydrogenase/reductase SDR. predicted role: biosynthetic, additional; domain order PKS_KR
AHN91931.1 (126 aa, + strand): MerR family transcriptional regulator. predicted role: regulatory

Assembly line
Module Unk01 on echA (NRPS type1): adenylation selecting phenylpyruvic acid [Structure-based inference; Knock-out studies; Mass spectrometry]

References: PMID 24865933